Caption: Unrooted maximum-likelihood tree showing the relationships within a set of selected MoeH5 homologues found in primary and secondary metabolic pathways. Complete amino acid (aa) sequences of the proteins were used for analysis. Double black triangles mark the proteins having truncated Ntn domains (see ), while single triangles mark those with complete Ntn domains that lack the invariable Cys1 residue. The tree was built with the help of phylogeny.fr v.2 server (Dereeper et al., 2008) using default parameters. Confidence indices aLRT () are shown on the nodes; the branches having aLRT values below stringent threshold level (0.75) were collapsed. The scale bar represents 2.0 aa substitution per aa position. Source data are given in .
Paper: MoeH5: a natural glycorandomizer from the moenomycin biosynthetic pathway. Bohdan Ostash, et al. Mol Microbiol. ;90(6):1324-1338. PMC3961715, F4
Pathway figure: Unrooted maximum-likelihood tree showing the relationships within a set of selected MoeH5 homologues found in primary and secondary metabolic pathways
